# Probable copper-transporting ATPase (PCA1, YBR295W, UniProt P38360); also called Cu(2+)-ATPase

Organism: Saccharomyces cerevisiae S288C
EC: 7.2.2.21
Location: Membrane; Multi-pass membrane protein
General function: Involved in nucleotide binding
Specific function: Probably involved in copper transport and in the regulation of cellular copper level

## Metabolites
Adenosine triphosphate; Copper(2+); water; phosphate; ADP

## Gene Ontology
Component: integral to membrane; cell part; membrane; membrane part; intrinsic to membrane
Function: cation binding; metal ion binding; transporter activity; metal ion transmembrane transporter activity; transmembrane transporter activity; cation transmembrane transporter activity; inorganic cation transmembrane transporter activity; di-, tri-valent inorganic cation transmembrane transporter activity; hydrolase activity; copper ion transmembrane transporter activity; substrate-specific transmembrane transporter activity; copper-transporting ATPase activity; ion transmembrane transporter activity; copper-exporting ATPase activity; binding; ATPase activity, coupled to transmembrane movement of ions; catalytic activity; nucleoside binding; purine nucleoside binding; ATPase activity, coupled to transmembrane movement of ions, phosphorylative mechanism; adenyl nucleotide binding; hydrolase activity, acting on acid anhydrides; adenyl ribonucleotide binding; hydrolase activity, acting on acid anhydrides, catalyzing transmembrane movement of substances; ATP binding; ion binding
Process: purine ribonucleoside triphosphate biosynthetic process; ATP biosynthetic process; nitrogen compound metabolic process; cellular nitrogen compound metabolic process; nucleobase, nucleoside, nucleotide and nucleic acid metabolic process; establishment of localization; nucleobase, nucleoside and nucleotide metabolic process; transport; nucleoside phosphate metabolic process; nucleotide metabolic process; purine nucleotide metabolic process; purine nucleotide biosynthetic process; ion transport; metal ion transport; metabolic process; cation transport; purine nucleoside triphosphate biosynthetic process

## References
PMID 17107946, PMID 7813418, PMID 7754711, PMID 10743563